YjdR regulon
Streptococcus mutans UA159, RegPrecise 3

Biological process: Multidrug resistance
Regulator family: MarR
Regulator locus tag: SMU.921
Regulog: YjdR - Streptococcaceae
Regulator type: Transcription factor
Size: 3 genes in 1 operons
Method: comparative genomics reconstruction; positions are relative to the first gene's start codon

Regulated operons:
- yjdR-yfiB-yfiC. Site: ATAGTTTTCATGAGAACTAT at -52 (score 6.5). Genes: yjdR (SMU.921): Predicted multidrug resistance transcriptional regulator, MarR family; yfiB (SMU.922): Predicted ABC multidrug transporter, ATP-binding and permease protein; yfiC (SMU.923): Predicted ABC multidrug transporter, ATP-binding and permease protein.
